MNXR200696: processing and export of (pro)competence-stimulating peptide

Reaction: a competence-stimulating peptide [side 1] + ADP [side 2] + phosphate [side 2] = a competence-stimulating peptide propeptide [side 2] + ATP [side 2] + H2O [side 2]
Not balanced or not checked. Transport between compartments.
Compounds:
- a competence-stimulating peptide (MNXM1566652; metacycM:a-competence-stimulating-peptide)
- ADP (MNXM40333; chebi:456216), C10H12N5O10P2, charge -3, SMILES NC1=NC=NC2=C1N=CN2[C@@H]1O[C@H](COP(=O)([O-])OP(=O)([O-])[O-])[C@@H](O)[C@H]1O
- phosphate (MNXM9; chebi:43474), HO4P, charge -2, SMILES [H]OP(=O)([O-])[O-]
- a competence-stimulating peptide propeptide (MNXM1566653; metacycM:a-competence-stimulating-peptide-propeptide)
- ATP (MNXM3; chebi:30616), C10H12N5O13P3, charge -4, SMILES NC1=NC=NC2=C1N=CN2[C@@H]1O[C@H](COP(=O)([O-])OP(=O)([O-])OP(=O)([O-])[O-])[C@@H](O)[C@H]1O
- H2O (WATER; mnx:WATER), H2O, charge 0, SMILES [H]O[H]

The same reaction in each source database:
- MetaCyc TRANS-RXN-1562 (processing and export of (pro)competence-stimulating peptide): a competence-stimulating peptide propeptide [inside] + ATP [inside] + H2O [inside] => a competence-stimulating peptide [outside] + ADP [inside] + phosphate [inside] + H+ [inside]
